Ozone (part 17 of 46)
Homo sapiens, Comparative Toxicogenomics Database, MeSH D010126

- [Air Pollutants results in increased abundance of [Acrolein co-treated with methacrylaldehyde co-treated with alpha-pinene co-treated with Ozone]] which results in increased oxidation of HELLS mRNA (PMID 32699268)
- [Volatile Organic Compounds co-treated with Ozone] results in increased oxidation of HELLS mRNA (PMID 32699268)
- [Acrolein co-treated with methacrylaldehyde co-treated with alpha-pinene co-treated with Ozone] results in decreased expression of HELZ mRNA (PMID 32699268)
- [Air Pollutants results in increased abundance of [Acrolein co-treated with methacrylaldehyde co-treated with alpha-pinene co-treated with Ozone]] which results in decreased expression of HELZ mRNA (PMID 32699268)
- [Volatile Organic Compounds co-treated with Ozone] results in decreased expression of HELZ mRNA (PMID 32699268)
- [Acrolein co-treated with methacrylaldehyde co-treated with alpha-pinene co-treated with Ozone] results in decreased expression of HERC2 mRNA (PMID 32699268)
- [Air Pollutants results in increased abundance of [Acrolein co-treated with methacrylaldehyde co-treated with alpha-pinene co-treated with Ozone]] which results in decreased expression of HERC2 mRNA (PMID 32699268)
- [Volatile Organic Compounds co-treated with Ozone] results in decreased expression of HERC2 mRNA (PMID 32699268)
- [Air Pollutants results in increased abundance of Ozone] which affects the expression of HERC3 mRNA (PMID 35430440)
- [Acrolein co-treated with methacrylaldehyde co-treated with alpha-pinene co-treated with Ozone] results in decreased expression of HEXB mRNA (PMID 32699268)
- [Air Pollutants results in increased abundance of [Acrolein co-treated with methacrylaldehyde co-treated with alpha-pinene co-treated with Ozone]] which results in decreased expression of HEXB mRNA (PMID 32699268)
- [Volatile Organic Compounds co-treated with Ozone] results in decreased expression of HEXB mRNA (PMID 32699268)
- [Air Pollutants results in increased abundance of Ozone] which affects the expression of HEXIM1 mRNA (PMID 35430440)
- [Acrolein co-treated with methacrylaldehyde co-treated with alpha-pinene co-treated with Ozone] results in increased oxidation of HGS mRNA (PMID 32699268)
- [Acrolein co-treated with methacrylaldehyde co-treated with Ozone] results in increased expression of HGS mRNA (PMID 32845096)
- [Air Pollutants results in increased abundance of [Acrolein co-treated with methacrylaldehyde co-treated with alpha-pinene co-treated with Ozone]] which results in increased oxidation of HGS mRNA (PMID 32699268)
- [Air Pollutants results in increased abundance of Ozone] which affects the expression of HGS mRNA (PMID 35430440)
- [Volatile Organic Compounds co-treated with Ozone] results in increased oxidation of HGS mRNA (PMID 32699268)
- [Acrolein co-treated with methacrylaldehyde co-treated with alpha-pinene co-treated with Ozone] results in increased oxidation of HIBADH mRNA (PMID 32699268)
- [Air Pollutants results in increased abundance of [Acrolein co-treated with methacrylaldehyde co-treated with alpha-pinene co-treated with Ozone]] which results in increased oxidation of HIBADH mRNA (PMID 32699268)
- [Volatile Organic Compounds co-treated with Ozone] results in increased oxidation of HIBADH mRNA (PMID 32699268)
- [Acrolein co-treated with methacrylaldehyde co-treated with alpha-pinene co-treated with Ozone] results in increased expression of HIC2 mRNA (PMID 32699268)
- [Acrolein co-treated with methacrylaldehyde co-treated with Ozone] results in increased expression of HIC2 mRNA (PMID 32845096)
- [Air Pollutants results in increased abundance of [Acrolein co-treated with methacrylaldehyde co-treated with alpha-pinene co-treated with Ozone]] which results in increased expression of HIC2 mRNA (PMID 32699268)
- [Volatile Organic Compounds co-treated with Ozone] results in increased expression of HIC2 mRNA (PMID 32699268)
- [Acrolein co-treated with methacrylaldehyde co-treated with alpha-pinene co-treated with Ozone] affects the expression of and affects the oxidation of HIF1A mRNA (PMID 32699268)
- [Acrolein co-treated with methacrylaldehyde co-treated with Ozone] affects the expression of HIF1A mRNA (PMID 32845096)
- [Air Pollutants results in increased abundance of [Acrolein co-treated with methacrylaldehyde co-treated with alpha-pinene co-treated with Ozone]] which affects the expression of and affects the oxidation of HIF1A mRNA (PMID 32699268)
- [[Ozone results in increased oxidation of dimethylselenide] which results in decreased expression of HIF1A-AS1 mRNA] which results in decreased expression of HIF1A mRNA (PMID 33656867)
- [Volatile Organic Compounds co-treated with Ozone] affects the expression of and affects the oxidation of HIF1A mRNA (PMID 32699268)
- [Ozone results in increased oxidation of dimethylselenide] which results in decreased expression of HIF1A-AS1 mRNA (PMID 33656867)
- [Air Pollutants results in increased abundance of Ozone] which affects the expression of HIGD1A mRNA (PMID 35430440)
- [Acrolein co-treated with methacrylaldehyde co-treated with alpha-pinene co-treated with Ozone] results in increased oxidation of HIKESHI mRNA (PMID 32699268)
- [Air Pollutants results in increased abundance of [Acrolein co-treated with methacrylaldehyde co-treated with alpha-pinene co-treated with Ozone]] which results in increased oxidation of HIKESHI mRNA (PMID 32699268)
- [Volatile Organic Compounds co-treated with Ozone] results in increased oxidation of HIKESHI mRNA (PMID 32699268)
- [Air Pollutants results in increased abundance of Ozone] which affects the expression of HINT2 mRNA (PMID 35430440)
- [Acrolein co-treated with methacrylaldehyde co-treated with alpha-pinene co-treated with Ozone] results in increased oxidation of HIP1R mRNA (PMID 32699268)
- [Air Pollutants results in increased abundance of [Acrolein co-treated with methacrylaldehyde co-treated with alpha-pinene co-treated with Ozone]] which results in increased oxidation of HIP1R mRNA (PMID 32699268)
- [Volatile Organic Compounds co-treated with Ozone] results in increased oxidation of HIP1R mRNA (PMID 32699268)
- [Acrolein co-treated with methacrylaldehyde co-treated with alpha-pinene co-treated with Ozone] results in decreased expression of HIPK2 mRNA (PMID 32699268)
- [Air Pollutants results in increased abundance of [Acrolein co-treated with methacrylaldehyde co-treated with alpha-pinene co-treated with Ozone]] which results in decreased expression of HIPK2 mRNA (PMID 32699268)
- [Volatile Organic Compounds co-treated with Ozone] results in decreased expression of HIPK2 mRNA (PMID 32699268)
- [Air Pollutants results in increased abundance of Ozone] which affects the expression of HIST2H3A mRNA (PMID 35430440)
- [Air Pollutants results in increased abundance of Ozone] which affects the expression of HIST2H3C mRNA (PMID 35430440)
- [Air Pollutants results in increased abundance of Ozone] which affects the expression of HIST2H4A mRNA (PMID 35430440)
- [Acrolein co-treated with methacrylaldehyde co-treated with alpha-pinene co-treated with Ozone] results in increased expression of HIVEP3 mRNA (PMID 32699268)
- [Air Pollutants results in increased abundance of [Acrolein co-treated with methacrylaldehyde co-treated with alpha-pinene co-treated with Ozone]] which results in increased expression of HIVEP3 mRNA (PMID 32699268)
- [Volatile Organic Compounds co-treated with Ozone] results in increased expression of HIVEP3 mRNA (PMID 32699268)
- [[Ozone results in increased oxidation of dimethylselenide] which results in decreased expression of HK2-DT mRNA] which results in decreased expression of HK2 mRNA (PMID 33656867)
- [Ozone results in increased oxidation of dimethylselenide] which results in decreased expression of HK2-DT mRNA (PMID 33656867)
- [Air Pollutants results in increased abundance of Ozone] which affects the expression of HK3 mRNA (PMID 35430440)
- [Acrolein co-treated with methacrylaldehyde co-treated with alpha-pinene co-treated with Ozone] results in increased oxidation of HLA-C mRNA (PMID 32699268)
- [Acrolein co-treated with methacrylaldehyde co-treated with Ozone] results in increased oxidation of HLA-C mRNA (PMID 32845096)
- [Air Pollutants results in increased abundance of [Acrolein co-treated with methacrylaldehyde co-treated with alpha-pinene co-treated with Ozone]] which results in increased oxidation of HLA-C mRNA (PMID 32699268)
- [Volatile Organic Compounds co-treated with Ozone] results in increased oxidation of HLA-C mRNA (PMID 32699268)
- [Air Pollutants results in increased abundance of Ozone] which affects the expression of HLA-DPA1 mRNA (PMID 35430440)
- [Air Pollutants results in increased abundance of Ozone] which results in increased expression of HLA-DPA1 mRNA (PMID 22196529)
- [Air Pollutants results in increased abundance of Ozone] which affects the expression of HM13 mRNA (PMID 35430440)
- [Acrolein co-treated with methacrylaldehyde co-treated with alpha-pinene co-treated with Ozone] results in decreased expression of HMBS mRNA (PMID 32699268)
- [Air Pollutants results in increased abundance of [Acrolein co-treated with methacrylaldehyde co-treated with alpha-pinene co-treated with Ozone]] which results in decreased expression of HMBS mRNA (PMID 32699268)
- [Volatile Organic Compounds co-treated with Ozone] results in decreased expression of HMBS mRNA (PMID 32699268)
- [Air Pollutants results in increased abundance of Ozone] which affects the expression of HMG20A mRNA (PMID 35430440)
- [Acrolein co-treated with methacrylaldehyde co-treated with alpha-pinene co-treated with Ozone] results in increased expression of HMGA1 mRNA (PMID 32699268)
- [Air Pollutants results in increased abundance of [Acrolein co-treated with methacrylaldehyde co-treated with alpha-pinene co-treated with Ozone]] which results in increased expression of HMGA1 mRNA (PMID 32699268)
- [Volatile Organic Compounds co-treated with Ozone] results in increased expression of HMGA1 mRNA (PMID 32699268)
- [Acrolein co-treated with methacrylaldehyde co-treated with alpha-pinene co-treated with Ozone] results in increased expression of HMGB3 mRNA (PMID 32699268)
- [Air Pollutants results in increased abundance of [Acrolein co-treated with methacrylaldehyde co-treated with alpha-pinene co-treated with Ozone]] which results in increased expression of HMGB3 mRNA (PMID 32699268)
- [Volatile Organic Compounds co-treated with Ozone] results in increased expression of HMGB3 mRNA (PMID 32699268)
- [Acrolein co-treated with methacrylaldehyde co-treated with alpha-pinene co-treated with Ozone] results in increased oxidation of HMGN1 mRNA (PMID 32699268)
- [Acrolein co-treated with methacrylaldehyde co-treated with Ozone] results in increased oxidation of HMGN1 mRNA (PMID 32845096)
- [Air Pollutants results in increased abundance of [Acrolein co-treated with methacrylaldehyde co-treated with alpha-pinene co-treated with Ozone]] which results in increased oxidation of HMGN1 mRNA (PMID 32699268)
- [Volatile Organic Compounds co-treated with Ozone] results in increased oxidation of HMGN1 mRNA (PMID 32699268)
- [Air Pollutants results in increased abundance of Ozone] which affects the expression of HMGN3 mRNA (PMID 35430440)
- [[Ozone results in increased oxidation of dimethylselenide] which results in decreased expression of HMGN3-AS1 mRNA] which results in decreased expression of HMGN3 mRNA (PMID 33656867)
- [Ozone results in increased oxidation of dimethylselenide] which results in decreased expression of HMGN3-AS1 mRNA (PMID 33656867)
- [Acrolein co-treated with methacrylaldehyde co-treated with alpha-pinene co-treated with Ozone] results in decreased expression of HMGXB4 mRNA (PMID 32699268)
- [Air Pollutants results in increased abundance of [Acrolein co-treated with methacrylaldehyde co-treated with alpha-pinene co-treated with Ozone]] which results in decreased expression of HMGXB4 mRNA (PMID 32699268)
- [Volatile Organic Compounds co-treated with Ozone] results in decreased expression of HMGXB4 mRNA (PMID 32699268)
- [Acrolein co-treated with methacrylaldehyde co-treated with alpha-pinene co-treated with Ozone] results in decreased expression of HMMR mRNA (PMID 32699268)
- [Air Pollutants results in increased abundance of [Acrolein co-treated with methacrylaldehyde co-treated with alpha-pinene co-treated with Ozone]] which results in decreased expression of HMMR mRNA (PMID 32699268)
- [[Ozone results in increased oxidation of dimethylselenide] which results in decreased expression of HMMR-AS1 mRNA] which results in decreased expression of HMMR mRNA (PMID 33656867)
- [Volatile Organic Compounds co-treated with Ozone] results in decreased expression of HMMR mRNA (PMID 32699268)
- [Ozone results in increased oxidation of dimethylselenide] which results in decreased expression of HMMR-AS1 mRNA (PMID 33656867)
- HMOX1 gene SNP results in increased susceptibility to Ozone (PMID 18524839)
- [Acrolein co-treated with methacrylaldehyde co-treated with alpha-pinene co-treated with Ozone] results in increased oxidation of HNRNPA1 mRNA (PMID 32699268)
- [Air Pollutants results in increased abundance of [Acrolein co-treated with methacrylaldehyde co-treated with alpha-pinene co-treated with Ozone]] which results in increased oxidation of HNRNPA1 mRNA (PMID 32699268)
- [Volatile Organic Compounds co-treated with Ozone] results in increased oxidation of HNRNPA1 mRNA (PMID 32699268)
- [Acrolein co-treated with methacrylaldehyde co-treated with alpha-pinene co-treated with Ozone] results in decreased expression of and results in increased oxidation of HNRNPAB mRNA (PMID 32699268)
- [Acrolein co-treated with methacrylaldehyde co-treated with Ozone] results in increased oxidation of HNRNPAB mRNA (PMID 32845096)
- [Air Pollutants results in increased abundance of [Acrolein co-treated with methacrylaldehyde co-treated with alpha-pinene co-treated with Ozone]] which results in decreased expression of and results in increased oxidation of HNRNPAB mRNA (PMID 32699268)
- [Volatile Organic Compounds co-treated with Ozone] results in decreased expression of and results in increased oxidation of HNRNPAB mRNA (PMID 32699268)
- [Acrolein co-treated with methacrylaldehyde co-treated with alpha-pinene co-treated with Ozone] results in increased expression of and results in increased oxidation of HNRNPC mRNA (PMID 32699268)
- [Acrolein co-treated with methacrylaldehyde co-treated with Ozone] results in increased oxidation of HNRNPC mRNA (PMID 32845096)
- [Air Pollutants results in increased abundance of [Acrolein co-treated with methacrylaldehyde co-treated with alpha-pinene co-treated with Ozone]] which results in increased expression of and results in increased oxidation of HNRNPC mRNA (PMID 32699268)
- [Volatile Organic Compounds co-treated with Ozone] results in increased expression of and results in increased oxidation of HNRNPC mRNA (PMID 32699268)
- [Acrolein co-treated with methacrylaldehyde co-treated with alpha-pinene co-treated with Ozone] results in increased expression of HNRNPDL mRNA (PMID 32699268)
- [Air Pollutants results in increased abundance of [Acrolein co-treated with methacrylaldehyde co-treated with alpha-pinene co-treated with Ozone]] which results in increased expression of HNRNPDL mRNA (PMID 32699268)
- [Volatile Organic Compounds co-treated with Ozone] results in increased expression of HNRNPDL mRNA (PMID 32699268)
- [Acrolein co-treated with methacrylaldehyde co-treated with alpha-pinene co-treated with Ozone] results in decreased expression of and results in increased oxidation of HNRNPH1 mRNA (PMID 32699268)
- [Acrolein co-treated with methacrylaldehyde co-treated with Ozone] results in increased oxidation of HNRNPH1 mRNA (PMID 32845096)
- [Air Pollutants results in increased abundance of [Acrolein co-treated with methacrylaldehyde co-treated with alpha-pinene co-treated with Ozone]] which results in decreased expression of and results in increased oxidation of HNRNPH1 mRNA (PMID 32699268)
- [Volatile Organic Compounds co-treated with Ozone] results in decreased expression of and results in increased oxidation of HNRNPH1 mRNA (PMID 32699268)
- [Acrolein co-treated with methacrylaldehyde co-treated with alpha-pinene co-treated with Ozone] results in decreased expression of HNRNPL mRNA (PMID 32699268)
- [Air Pollutants results in increased abundance of [Acrolein co-treated with methacrylaldehyde co-treated with alpha-pinene co-treated with Ozone]] which results in decreased expression of HNRNPL mRNA (PMID 32699268)
- [Volatile Organic Compounds co-treated with Ozone] results in decreased expression of HNRNPL mRNA (PMID 32699268)
- [Air Pollutants results in increased abundance of Ozone] which affects the expression of HNRNPR mRNA (PMID 35430440)
- [Acrolein co-treated with methacrylaldehyde co-treated with alpha-pinene co-treated with Ozone] results in decreased expression of HNRNPU mRNA (PMID 32699268)
- [Air Pollutants results in increased abundance of [Acrolein co-treated with methacrylaldehyde co-treated with alpha-pinene co-treated with Ozone]] which results in decreased expression of HNRNPU mRNA (PMID 32699268)
- [Volatile Organic Compounds co-treated with Ozone] results in decreased expression of HNRNPU mRNA (PMID 32699268)
- [Acrolein co-treated with methacrylaldehyde co-treated with alpha-pinene co-treated with Ozone] results in increased oxidation of HNRNPUL1 mRNA (PMID 32699268)
- [Air Pollutants results in increased abundance of [Acrolein co-treated with methacrylaldehyde co-treated with alpha-pinene co-treated with Ozone]] which results in increased oxidation of HNRNPUL1 mRNA (PMID 32699268)
- [Volatile Organic Compounds co-treated with Ozone] results in increased oxidation of HNRNPUL1 mRNA (PMID 32699268)
- [Air Pollutants results in increased abundance of Ozone] which affects the expression of HOMER3 mRNA (PMID 35430440)
- [[Ozone results in increased oxidation of dimethylselenide] which results in increased expression of HOXA10-AS mRNA] which results in increased expression of HOXA10 mRNA (PMID 33656867)
- [Ozone results in increased oxidation of dimethylselenide] which results in increased expression of HOXA10-AS mRNA (PMID 33656867)
- [[Ozone results in increased oxidation of dimethylselenide] which results in increased expression of HOXC13-AS mRNA] which results in increased expression of HOXC13 mRNA (PMID 33656867)
- [Ozone results in increased oxidation of dimethylselenide] which results in increased expression of HOXC13-AS mRNA (PMID 33656867)
- [Air Pollutants results in increased abundance of Ozone] which affects the expression of HPF1 mRNA (PMID 35430440)
- [Air Pollutants results in increased abundance of Ozone] which affects the expression of HPS1 mRNA (PMID 35430440)
- [Acrolein co-treated with methacrylaldehyde co-treated with alpha-pinene co-treated with Ozone] results in decreased expression of and results in increased oxidation of HPSE mRNA (PMID 32699268)
- [Acrolein co-treated with methacrylaldehyde co-treated with Ozone] results in decreased expression of HPSE mRNA (PMID 32845096)
- [Air Pollutants results in increased abundance of [Acrolein co-treated with methacrylaldehyde co-treated with alpha-pinene co-treated with Ozone]] which results in decreased expression of and results in increased oxidation of HPSE mRNA (PMID 32699268)
- [Volatile Organic Compounds co-treated with Ozone] results in decreased expression of and results in increased oxidation of HPSE mRNA (PMID 32699268)
- [Acrolein co-treated with methacrylaldehyde co-treated with alpha-pinene co-treated with Ozone] results in increased oxidation of HRAS mRNA (PMID 32699268)
- [Air Pollutants results in increased abundance of [Acrolein co-treated with methacrylaldehyde co-treated with alpha-pinene co-treated with Ozone]] which results in increased oxidation of HRAS mRNA (PMID 32699268)
- [Volatile Organic Compounds co-treated with Ozone] results in increased oxidation of HRAS mRNA (PMID 32699268)
- [Air Pollutants results in increased abundance of Ozone] which affects the expression of HRH4 mRNA (PMID 35430440)
- [Ozone results in increased abundance of Soot metabolite] which results in decreased expression of HRH4 mRNA (PMID 28410501)
- [Air Pollutants results in increased abundance of Ozone] which results in increased expression of HSD11B1 mRNA (PMID 26035830)
- [Air Pollutants results in increased abundance of Ozone] which affects the expression of HSD17B11 mRNA (PMID 35430440)
- [Acrolein co-treated with methacrylaldehyde co-treated with alpha-pinene co-treated with Ozone] results in increased expression of and results in increased oxidation of HSD17B4 mRNA (PMID 32699268)
- [Air Pollutants results in increased abundance of [Acrolein co-treated with methacrylaldehyde co-treated with alpha-pinene co-treated with Ozone]] which results in increased expression of and results in increased oxidation of HSD17B4 mRNA (PMID 32699268)
- [Air Pollutants results in increased abundance of Ozone] which affects the expression of HSD17B4 mRNA (PMID 35430440)
- [Volatile Organic Compounds co-treated with Ozone] results in increased expression of and results in increased oxidation of HSD17B4 mRNA (PMID 32699268)
- [Acrolein co-treated with methacrylaldehyde co-treated with alpha-pinene co-treated with Ozone] results in increased oxidation of HSF1 mRNA (PMID 32699268)
- [Acrolein co-treated with methacrylaldehyde co-treated with Ozone] results in increased oxidation of HSF1 mRNA (PMID 32845096)
- [Air Pollutants results in increased abundance of [Acrolein co-treated with methacrylaldehyde co-treated with alpha-pinene co-treated with Ozone]] which results in increased oxidation of HSF1 mRNA (PMID 32699268)
- [Volatile Organic Compounds co-treated with Ozone] results in increased oxidation of HSF1 mRNA (PMID 32699268)
- [Acrolein co-treated with methacrylaldehyde co-treated with alpha-pinene co-treated with Ozone] results in increased expression of HSP90AA1 mRNA (PMID 32699268)
- [Air Pollutants results in increased abundance of [Acrolein co-treated with methacrylaldehyde co-treated with alpha-pinene co-treated with Ozone]] which results in increased expression of HSP90AA1 mRNA (PMID 32699268)
- [Volatile Organic Compounds co-treated with Ozone] results in increased expression of HSP90AA1 mRNA (PMID 32699268)
- [Acrolein co-treated with methacrylaldehyde co-treated with alpha-pinene co-treated with Ozone] results in increased expression of HSPA1B mRNA (PMID 32699268)
- [Air Pollutants results in increased abundance of [Acrolein co-treated with methacrylaldehyde co-treated with alpha-pinene co-treated with Ozone]] which results in increased expression of HSPA1B mRNA (PMID 32699268)
- [Volatile Organic Compounds co-treated with Ozone] results in increased expression of HSPA1B mRNA (PMID 32699268)
- [Acrolein co-treated with methacrylaldehyde co-treated with alpha-pinene co-treated with Ozone] results in increased expression of HSPA8 mRNA (PMID 32699268)
- [Air Pollutants results in increased abundance of [Acrolein co-treated with methacrylaldehyde co-treated with alpha-pinene co-treated with Ozone]] which results in increased expression of HSPA8 mRNA (PMID 32699268)
- [Volatile Organic Compounds co-treated with Ozone] results in increased expression of HSPA8 mRNA (PMID 32699268)
- [Acrolein co-treated with methacrylaldehyde co-treated with alpha-pinene co-treated with Ozone] results in increased expression of HSPA9 mRNA (PMID 32699268)
- [Air Pollutants results in increased abundance of [Acrolein co-treated with methacrylaldehyde co-treated with alpha-pinene co-treated with Ozone]] which results in increased expression of HSPA9 mRNA (PMID 32699268)
- [Volatile Organic Compounds co-treated with Ozone] results in increased expression of HSPA9 mRNA (PMID 32699268)
- [Air Pollutants results in increased abundance of Ozone] which affects the expression of HSPB11 mRNA (PMID 35430440)
- [Air Pollutants results in increased abundance of Ozone] which affects the expression of HSPBAP1 mRNA (PMID 35430440)
- [Acrolein co-treated with methacrylaldehyde co-treated with alpha-pinene co-treated with Ozone] results in increased oxidation of HSPBP1 mRNA (PMID 32699268)
- [Air Pollutants results in increased abundance of [Acrolein co-treated with methacrylaldehyde co-treated with alpha-pinene co-treated with Ozone]] which results in increased oxidation of HSPBP1 mRNA (PMID 32699268)
- [Volatile Organic Compounds co-treated with Ozone] results in increased oxidation of HSPBP1 mRNA (PMID 32699268)
- [Air Pollutants results in increased abundance of Ozone] which affects the expression of HSPD1 mRNA (PMID 35430440)
- [Acrolein co-treated with methacrylaldehyde co-treated with alpha-pinene co-treated with Ozone] results in increased expression of HSPE1-MOB4 mRNA (PMID 32699268)
- [Air Pollutants results in increased abundance of [Acrolein co-treated with methacrylaldehyde co-treated with alpha-pinene co-treated with Ozone]] which results in increased expression of HSPE1-MOB4 mRNA (PMID 32699268)
- [Volatile Organic Compounds co-treated with Ozone] results in increased expression of HSPE1-MOB4 mRNA (PMID 32699268)
- [Acrolein co-treated with methacrylaldehyde co-treated with alpha-pinene co-treated with Ozone] results in increased expression of HTRA2 mRNA (PMID 32699268)
- [Air Pollutants results in increased abundance of [Acrolein co-treated with methacrylaldehyde co-treated with alpha-pinene co-treated with Ozone]] which results in increased expression of HTRA2 mRNA (PMID 32699268)
- [Volatile Organic Compounds co-treated with Ozone] results in increased expression of HTRA2 mRNA (PMID 32699268)
- [Air Pollutants results in increased abundance of Ozone] which affects the expression of HTRA4 mRNA (PMID 35430440)
- [Air Pollutants results in increased abundance of Ozone] which affects the expression of HUS1 mRNA (PMID 35430440)
- [Acrolein co-treated with methacrylaldehyde co-treated with alpha-pinene co-treated with Ozone] results in decreased expression of HUWE1 mRNA (PMID 32699268)
- [Air Pollutants results in increased abundance of [Acrolein co-treated with methacrylaldehyde co-treated with alpha-pinene co-treated with Ozone]] which results in decreased expression of HUWE1 mRNA (PMID 32699268)
- [Volatile Organic Compounds co-treated with Ozone] results in decreased expression of HUWE1 mRNA (PMID 32699268)
- [Acrolein co-treated with methacrylaldehyde co-treated with alpha-pinene co-treated with Ozone] results in increased oxidation of HYOU1 mRNA (PMID 32699268)
- [Air Pollutants results in increased abundance of [Acrolein co-treated with methacrylaldehyde co-treated with alpha-pinene co-treated with Ozone]] which results in increased oxidation of HYOU1 mRNA (PMID 32699268)
- [Volatile Organic Compounds co-treated with Ozone] results in increased oxidation of HYOU1 mRNA (PMID 32699268)
- [Acrolein co-treated with methacrylaldehyde co-treated with alpha-pinene co-treated with Ozone] results in increased expression of IAH1 mRNA (PMID 32699268)
- [Air Pollutants results in increased abundance of [Acrolein co-treated with methacrylaldehyde co-treated with alpha-pinene co-treated with Ozone]] which results in increased expression of IAH1 mRNA (PMID 32699268)
- [Volatile Organic Compounds co-treated with Ozone] results in increased expression of IAH1 mRNA (PMID 32699268)
- [Acrolein co-treated with methacrylaldehyde co-treated with Ozone] results in increased expression of IBTK mRNA (PMID 32845096)
- [Air Pollutants results in increased abundance of Ozone] which results in decreased methylation of ICAM1 promoter (PMID 24385016)
- [[Air Pollutants results in increased abundance of Ozone] which results in decreased methylation of ICAM1 promoter] which affects the expression of ICAM1 protein (PMID 24385016, 24385016)
- [Air Pollutants results in increased abundance of Ozone] which results in increased expression of ICAM1 mRNA (PMID 22196529)
- [Aripiprazole co-treated with Ozone] results in increased expression of ICAM1 mRNA (PMID 31476115)
- [Air Pollutants results in increased abundance of Ozone] which affects the expression of ICAM2 mRNA (PMID 35430440)
- [Aripiprazole co-treated with Ozone] results in decreased expression of ICAM3 mRNA (PMID 31476115)
- [Aripiprazole co-treated with Ozone] results in increased expression of ICAM4 mRNA (PMID 31476115)
- [Air Pollutants results in increased abundance of Ozone] which affects the expression of ICE2 mRNA (PMID 35430440)
- [Air Pollutants results in increased abundance of Ozone] which affects the expression of ICMT mRNA (PMID 35430440)
- [Aripiprazole co-treated with Ozone] results in increased expression of ICOSLG mRNA (PMID 31476115)
- [Air Pollutants results in increased abundance of Ozone] which affects the expression of IDH1 mRNA (PMID 35430440)
- [Air Pollutants results in increased abundance of Ozone] which affects the expression of IDH2 mRNA (PMID 35430440)
- [Acrolein co-treated with methacrylaldehyde co-treated with Ozone] results in decreased expression of IDH3A mRNA (PMID 32845096)
- [Air Pollutants results in increased abundance of Ozone] which affects the expression of IDH3A mRNA (PMID 35430440)
- [Air Pollutants results in increased abundance of Ozone] which affects the expression of IDNK mRNA (PMID 35430440)
- [Air Pollutants results in increased abundance of Ozone] which affects the expression of IDO1 mRNA (PMID 35430440)
- [Acrolein co-treated with methacrylaldehyde co-treated with alpha-pinene co-treated with Ozone] results in increased oxidation of IER2 mRNA (PMID 32699268)
- [Air Pollutants results in increased abundance of [Acrolein co-treated with methacrylaldehyde co-treated with alpha-pinene co-treated with Ozone]] which results in increased oxidation of IER2 mRNA (PMID 32699268)
- [Air Pollutants results in increased abundance of Ozone] which affects the expression of IER2 mRNA (PMID 35430440)
